Anti-Inflammatory Agents, Non-Steroidal
Homo sapiens, Comparative Toxicogenomics Database, MeSH D000894

Anti-Inflammatory Agents, Non-Steroidal results in decreased activity of protein:
- CYP19A1 (PMID 15964185)
- PPARG (PMID 16061222)

Anti-Inflammatory Agents, Non-Steroidal binds to protein:
- ALB (PMID 9353694)

Anti-Inflammatory Agents, Non-Steroidal results in decreased expression of mRNA:
- CYP19A1 (PMID 15964185)

Interactions in context:
- CYP2C9 gene polymorphism affects the susceptibility to Anti-Inflammatory Agents, Non-Steroidal (PMID 19715737)
- CYP2C9 protein results in increased metabolism of Anti-Inflammatory Agents, Non-Steroidal (PMID 19715737)
- LTA gene SNP affects the susceptibility to Anti-Inflammatory Agents, Non-Steroidal (PMID 16931544)
- Anti-Inflammatory Agents, Non-Steroidal inhibits the reaction [UGT2B7 protein results in increased chemical synthesis of aldosterone 18-glucuronide] (PMID 19740398)
- Anti-Inflammatory Agents, Non-Steroidal inhibits the reaction [UGT2B7 protein results in increased glucuronidation of Aldosterone] (PMID 19740398)
- VKORC1 gene SNP results in increased susceptibility to Anti-Inflammatory Agents, Non-Steroidal (PMID 28338108)
